Category: slc46
Organism: Homo sapiens
Source: Surfaceome, functional category of intercellular communication
Parent category: transporter

Members (3):
1. SLC46A1, SLC46A2, SLC46A3